two-component response regulator CreB (creB, PA0463)

Organism: Pseudomonas aeruginosa PAO1
Location: Cytoplasmic
General function: phosphorelay signal transduction system, regulation of transcription, DNA-templated
Specific function: DNA binding